ORP3B, OSBP(oxysterol binding protein)-related protein 3B (Arabidopsis thaliana)
============================================================

Lipid-related gene in the LIPID MAPS Proteome Database (LMP010722). Gene ID 820086. UniProt Q9SR33.

Synonyms: OSBP(oxysterol binding protein)-related protein 3B
Alternate names: OSBP(oxysterol binding protein)-related protein 3B
Function: May be involved in the transport of sterols. {ECO:0000250}.
Similarity: Belongs to the OSBP family. {ECO:0000305}.
Tissue Specificity: Expressed in roots, leaves, stems and flowers. {ECO:0000269 PubMed:16897474}.
GO function: lipid binding (IEA)
GO process: lipid transport (IEA)
GO component: cytosol (IDA)
Domains: Oxysterol-binding protein; Oxysterol-binding protein, conserved site